EC 3.4.21.66: Thermitase (BRENDA) (part 1 of 2)
Reaction: Hydrolysis of proteins, including collagen
Class: Hydrolases > Acting on peptide bonds (peptidases) > Serine endopeptidases
Synonyms: EC 3.4.21.14, PLLA-degrading enzyme, PrlA, Proteinase, Thermoactinomyces vulgaris serine, proteolysin, Thermoactinomyces vulgaris serine proteinase, Thermophilic Streptomyces serine proteinase, thermostable serine protease

Betzel, C.; Teplyakov, A.V.; Harutyunyan, E.H.; Saenger, W.; Wilson, K.S. Thermitase and proteinase K: a comparison of the refined three-dimensional structures of the native enzymes (1990), Protein Eng., 3, 161-172.
Organisms: Thermoactinomyces vulgaris
Metals and ions: Ca2+ (three calcium binding sites, two of these are tight binding sites, and removal of calcium causes unfolding and autolysis to occur. The third calcium is more weakly bound, its removal reduces the activity of the enzyme by 10%, the reduction being reversible)
Thermal stability: calcium ions contribute to the overall stability of the surface regions and improve the thermal stability of the enzyme
Crystal structure: comparison of the refined three-dimensional structure

Meloun, B.; Baudys, M.; Kostka, V.; Hausdorf, G.; Frömmel, C.; Höhne, W.E. Complete primary structure of thermitase from Thermoactinomyces vulgaris and its structural features related to the subtilisin- type proteinases (1985), FEBS Lett., 183, 195-200.
Organisms: Thermoactinomyces vulgaris
Subunits: monomer (1 * 28369, Thermoactinomyces vulgaris, calculation from primary structure)
Molecular weight: 28369 Da (1 * 28369, Thermoactinomyces vulgaris, calculation from primary structure)
pH optimum: 9.5

Mizusawa, K.; Yoshida, F. Thermophilic Streptomyces alkaline proteinase. I. Isolation, crystallization, and physicochemical properties (1972), J. Biol. Chem., 247, 6978-6984.
Organisms: Streptomyces rectus var. proteolyticus, Thermoactinomyces vulgaris
Protein: ATCC 21067 [Streptomyces rectus var. proteolyticus]
Substrates and products: casein + H2O -> hydrolyzed casein [Thermoactinomyces vulgaris, Streptomyces rectus var. proteolyticus]
Molecular weight: 21500 Da (Streptomyces rectus var. proteolyticus, gel filtration, sedimentation equilibrium) [Streptomyces rectus var. proteolyticus]; 28370 Da (Thermoactinomyces vulgaris, calculation from primary structure) [Thermoactinomyces vulgaris]

Borgia, P.; Campbell, L.L. Properties of two homologous alkaline proteases from Streptomyces rectus (1974), J. Bacteriol., 120, 1109-1115.
Organisms: Streptomyces rectus var. proteolyticus
Protein: ATCC 21067
Substrates and products: Carbobenzoxy-alanine 4-nitrophenyl ester + H2O -> ?
Molecular weight: 26200 Da (Streptomyces rectus var. proteolyticus, sedimentation diffusion measurement); 28000 Da (Streptomyces rectus var. proteolyticus, sedimentation equilibrium); 29100 Da (Streptomyces rectus var. proteolyticus, amino acid analysis)

Teplyakov, A.V.; Kuranova, I.P.; Harutyunyan, E.H.; Vainshtein, B.K.; Frömmel, C.; Höhne, W.E.; Wilson, K.S. Crystal structure of thermitase at 1.4 A resolution (1990), J. Mol. Biol., 214, 261-279.
Organisms: Thermoactinomyces vulgaris
Crystal structure: crystal structure at 1.4 A resolution

Teplyakov, A.V.; Kuranova, I.P.; Harutyunyan, E.H.; Frömmel, C.; Höhne, W.E. Crystal structure of thermitase from Thermoactinomyces vulgaris at 2.2 A resolution (1989), FEBS Lett., 244, 208-212.
Organisms: Thermoactinomyces vulgaris
Crystal structure: at 2.2 A resolution

Gros, P.; Kalk, K.H.; Hol, W.G.J. Calcium binding to thermitase. Crystallographic studies of thermitase at 0, 5, and 100 mM calcium (1991), J. Biol. Chem., 266, 2953-2961.
Organisms: Thermoactinomyces vulgaris
Source tissue: commercial preparation (Serva)
Crystal structure: crystallographic studies at 0.5 and 100 mM calcium

Gros, P.; Betzel, C.; Dauter, Z.; Wilson, K.S.; Hol, W.G.J. Molecular dynamics refinement of a thermitase-eglin-c complex at 1.98 A resolution and comparison of two crystal forms that differ in calcium content (1989), J. Mol. Biol., 210, 347-367.
Organisms: Thermoactinomyces vulgaris
Crystal structure: thermitase-eglin-c complex (at 1.98 A resolution, and comparison of 2 crystal forms that differ in calcium content)

Kelders, H.A.; Kalk, K.H.; Hol, W.G.J. Crystallization of thermitase, a thermostable subtilisin, from a sodium formate solution by means of an automated procedure (1989), J. Mol. Biol., 205, 615-616.
Organisms: Thermoactinomyces vulgaris
Source tissue: commercial preparation (Serva)
Crystal structure: a new crystal form of native thermitase has been obtained using formate as the precipitating agent

Brömme, D.; Kleine, R. Use of microbial peptide inhibitors for characterization of the substrate specificity of thermitase, a thermostable serine protease from Thermoactinomyces vulgaris (1984), Curr. Microbiol., 11, 317-320.
Organisms: Thermoactinomyces vulgaris
Inhibitors (-): antipain; chymostatin; Elastinal; leupeptin

Dauter, Z.; Betzel, C.; H๖hne, W.E.; Ingelman, M.; Wilson, K.S. Crystal structure of a complex between thermitase from Thermoactinomyces vulgaris and the leech inhibitor eglin (1988), FEBS Lett., 236, 171-178.
Organisms: Thermoactinomyces vulgaris
Crystal structure: thermitase-eglin-c complex

Briedigkeit, L.; Fr๖mmel, C. Calcium ion binding by thermitase (1989), FEBS Lett., 253, 83-87.
Organisms: Thermoactinomyces vulgaris
Metals and ions: Ca2+ (the enzyme binds very strongly one Ca2+, that cannot be removed without denaturation by any known method. A Ca2+ from a second binding site can be removed completely using Ca2+ chelating reagents)
Localisation: extracellular
Source tissue: culture filtrate

Kleine, R.; Kettmann, U. Separation and comparative characterization of the cationic protease and anionic protease from the culture medium of Thermoactinomyces vulgaris (1982), Hoppe-Seyler's Z. Physiol. Chem., 363, 843-853.
Organisms: Thermoactinomyces vulgaris
Substrates and products: Anionic protease + H2O -> ? (at pH 8 or 6 and 25°C or 4°C completely hydrolyzed)
Stability: Anionic protease, a component which frequently contaminates preparations of routinely isolated cationic protease, stabilizes thermitase

Stepanov, V.M.; Chestukhina, G.G.; Rudenskaya, G.N.; Epremyan, A.S.; Osterman, A.L.; Khodova, O.M.; Belyanova, L.P. A new subfamily of microbial serine proteinase? Structural similarities of Bacillus thuringiensis and Thermoactinomyces vulgaris extracellular serine proteinases (1981), Biochem. Biophys. Res. Commun., 100, 1680-1687.
Organisms: Thermoactinomyces vulgaris
Substrates and products: Benzyloxycarbonyl-L-Ala-L-Ala-L-Leu 4-nitroanilide + H2O -> ?
Activators (+): cysteine residues essential for activity
Inhibitors (-): p-chloromercuribenzoate; PMSF
Localisation: extracellular
Molecular weight: 28000 Da (Thermoactinomyces vulgaris)
pH optimum: pI: 8-9; 8.2 (benzyloxycarbonyl-Ala-Ala-Leu 4-nitroanilide)

Stepanov, V.M.; Revina, L.P.; Abramov, S.T.; Strongin, A.Y.; Behnke, U. Affinity chromatography of thermitase (1980), J. Appl. Biochem., 2, 342-345.
Organisms: Thermoactinomyces vulgaris
Substrates and products: Benzyloxycarbonyl-L-Ala-L-Ala-L-Leu 4-nitroanilide + H2O -> ?

Betzel, C.; Rachev, R.; Dolashka, P.; Genov, N. Actinomycins as proteinase inhibitors (1993), Biochim. Biophys. Acta, 1161, 47-51.
Organisms: Thermoactinomyces vulgaris
Inhibitors (-): actinomycin (SG3, and D); bacitracin A; Gramicidin S
Source tissue: culture filtrate

Behnke, U.; Ruttloff, H.; Kleine, R. Preparation and characterization of proteases from Thermoactinomyces vulgaris. V. Investigations on autolysis and thermostability of the purified protease (1982), Z. Allg. Mikrobiol., 22, 511-519.
Organisms: Thermoactinomyces vulgaris
Substrates and products: casein + H2O -> hydrolyzed casein; N-Acetyl-L-Tyr ethyl ester + H2O -> ?
Inhibitors (-): HgCl2
pH stability: autolysis and thereby inactivation at alkaline pH
Thermal stability: 60 °C (denaturation above)
Stability: Autolysis and thereby inactivation at elevated temperature, at alkaline pH-values and in the absence of added substrate; Ca2+ stabilizes against both autolysis and thermal denaturation

Froemmel, C.; Hausdorf, G.; Hoehne, W.E.; Behnke, U.; Ruttloff, H. Characterization of a protease from Thermoactinomyces vulgaris (thermitase). 2. Single-step fine purification and protein-chemical characterization (1978), Acta Biol. Med. Ger., 37, 1193-1204.
Organisms: Thermoactinomyces vulgaris
Subunits: monomer (1 * 37400, Thermoactinomyces vulgaris)
Molecular weight: 37400 Da (Thermoactinomyces vulgaris)
pH optimum: 9.0
Purification: single step fine purification

Gros, P.; Teplyakov, A.V.; Hol, W.G.J. Effects of eglin-c binding to thermitase: three-dimensional structure comparison of native thermitase and thermitase eglin-c complexes (1992), Proteins Struct. Funct. Genet., 12, 63-74.
Organisms: Thermoactinomyces vulgaris
Crystal structure: three-dimensional structure comparison of native thermitase and thermitase-eglin-c complexes

Ermer, A.; Baumann, H.; Steude, G.; Peters, K.; Fittkau, S.; Dolashka, P.; Genov, N. Peptide diazomethyl ketones are inhibitors of subtilisin-type serine proteases (1990), J. Enzyme Inhib., 4, 35-42.
Organisms: Thermoactinomyces vulgaris
Inhibitors (-): Benzyloxycarbonyl-(Ala)n-Phe methyl ketone (reacts irreversibly in a 1:1 ratio with the enzyme); Peptide diazomethyl ketones (reacts irreversibly in a 1:1 ratio with the enzyme)

Froemmel, C.; Sander, C. Thermitase, a thermostable subtilisin: comparison of predicted and experimental structures and the molecular cause of thermostability (1989), Proteins Struct. Funct. Genet., 5, 22-37.
Organisms: Thermoactinomyces vulgaris
Thermal stability: unusually tight binding of Ca2+ by thermitase emerges as the most likely single influence responsible for its increased thermostability
Stability: Unusually tight binding of Ca by thermitase emerges as the most likely single influence responsible for its increased thermostability

Schaedlich, H.; Flemming, C.; Gabert, A.; Taeufel, A. Purification by affinity chromatography and characterization of two stable thermitase inhibitors from potatoes (1988), Nahrung, 32, 91-107.
Organisms: Thermoactinomyces vulgaris
Inhibitors (-): Inhibitor from potatoes purification of two stable inhibitors

Fittkau, S.; Pauli, D.; Bouaravong, P.; Damerau, W. Thermitase: a thermostable serine protease. VIII. Kinetic and ESR investigations on the interactions of enzymes with spin labeled peptide methyl ketones (1986), Biomed. Biochim. Acta, 45, 877-886.
Organisms: Thermoactinomyces vulgaris
Inhibitors (-): 2,2,5,5-Tetramethylpyrrolin-1-oxyl-3-carbonyl-Ala2-Phe methyl ketone; 2,2,5,5-Tetramethylpyrrolin-1-oxyl-3-carbonyl-Ala3-Phe methyl ketone; structure of the active centre studied by use of spin-labeled peptide methyl ketones

Broemme, D.; Fittkau, S. A new substrate and two inhibitors applicable for thermitase, subtilisin BPN and alpha-chymotrypsin. Comparison of kinetic parameters with customary substrates and inhibitors (1985), Biomed. Biochim. Acta, 44, 1089-1094.
Organisms: Thermoactinomyces vulgaris
Substrates and products: Succinyl-Ala-Ala-Phe 4-nitroanilide + H2O -> ?
Inhibitors (-): Benzyloxycarbonyl-Ala2-Phe chloromethyl ketone (and the corresponding methyl ketone); benzyloxycarbonyl-Phe chloromethyl ketone

Meloun, B.; Baudys, M.; Pavlik, M.; Kostka, V.; Hausdorf, G.; Hoehne, W.E. Thermitase from Thermoactinomyces vulgaris; amino acid sequence of the large N-terminal cyanogen bromide peptide (1985), Collect. Czech. Chem. Commun., 50, 885-896.
Organisms: Thermoactinomyces vulgaris
Molecular weight: the large CNBr fragment represents the N-terminal part of the molecule and contains 266 amino acids, MW 22932

Fittkau, S.; Brutscheck, M. Thermitase: a thermostable serine protease. V. Stereospecificity of the binding of peptide ligands (1984), Biomed. Biochim. Acta, 43, 901-907.
Organisms: Thermoactinomyces vulgaris
Inhibitors (-): Benzyloxycarybonyl-(L-Ala)3-L-Phe methyl ketone; stereospecificity of the binding of peptide ligands, diastereomeric tetrapeptides of the peptide ketone, benzoyl-(L-Ala)3-L-PheCH3, a competitive inhibitor

Fittkau, S.; Smalla, K.; Pauli, D. Thermitase: a thermostable serine protease. IV. Kinetic studies on the binding of N-acyl peptide ketones as substrate analog inhibitors (1984), Biomed. Biochim. Acta, 43, 887-899.
Organisms: Thermoactinomyces vulgaris
Inhibitors (-): Peptide methyl ketones kinetic studies on the binding of N-acetylated peptide ketones as substrate analogous

Peters, K.; Baetz, O.; Hoehne, W.E.; Fittkau, S. Thermitase - a thermostable serine protease. VI. Kinetic and fluorescence studies on the interaction of the enzymes with dansylated peptide chloromethylketones (1984), Biomed. Biochim. Acta, 43, 909-918.
Organisms: Thermoactinomyces vulgaris
Substrates and products: thermitase has 5 subsites at the S-site of its active center
Inhibitors (-): Dansyl-(Ala)n-PheCH2Cl (n: 1, 2 and 3, and homologous carboxybenzoyl-protected peptides, with a higher inhibitory effect)

Schreier, E.; Fittkau, S.; Hoehne, W.E. Influence of synthetic peptide inhibitors on the thermal stability of thermitase, a serine proteinase from Thermoactinomyces vulgaris (1984), Int. J. Pept. Protein Res., 23, 134-141.
Organisms: Thermoactinomyces vulgaris
Inhibitors (-): Chloromethyl ketones (irreversible); Methyl ketones of N-acylated peptides (reversible)
Thermal stability: irreversible inhibition by chloromethyl ketones causes marked stabilization against thermal denaturation
Stability: Irreversible inhibition by chloromethyl ketones causes marked stabilization against thermal denaturation, reversible inhibitors have no influence on stability

Baudys, M.; Kostka, V.; Hausdorf, G.; Fittkau, S.; Hoehne, W.E. Amino acid sequence of the tryptic SH-peptide of thermitase, a thermostable serine proteinase from Thermoactinomyces vulgaris. Relation to the subtilisins (1983), Int. J. Pept. Protein Res., 22, 66-72.
Organisms: Thermoactinomyces vulgaris
Molecular weight: amino acid sequence of the tryptic SH-peptide

Kleine, R. Properties of thermitase, a thermostable serine protease from Thermoactinomyces vulgaris (1982), Acta Biol. Med. Ger., 41, 89-102.
Organisms: Thermoactinomyces vulgaris
Substrates and products: Collagen + H2O -> Hydrolyzed collagen; Elastin + H2O -> Hydrolyzed elastin
Localisation: extracellular
pH optimum: 7.5-9.5
Temperature optimum: the temperature optimum increases with incresing MW of substrate; 60 °C (esterolysis); 85 °C (proteinolysis)
pH stability: 6-7.5 (maximal stability)
Stability: The stability is significantly improved by 1 M acetate and chloride

Hausdorf, G.; Krueger, K.; Hoehne, W.E. Thermitase, a thermostable serine protease from Thermoactinomyces vulgaris. Classification as a subtilisin-type protease (1980), Int. J. Pept. Protein Res., 15, 420-429.
Organisms: Thermoactinomyces vulgaris
Substrates and products: at the active site serine and histidine, cysteine and methionine are essential for activity
Molecular weight: characterization of 2 peptides obtained by CNBr cleavage, MW 25000 and 26000

Behnke, U.; Kleine, R.; Ludewig, M.; Ruttloff, H. Characterization of a protease from Thermoactinomyces vulgaris (thermitase). 3. Substrate specificity and properties of partially purified thermitase (1978), Acta Biol. Med. Ger., 37, 1205-1214.
Organisms: Thermoactinomyces vulgaris
Substrates and products: Acetyl-(L-Ala)3 methyl ester + H2O -> ? (best substrate); casein + H2O -> hydrolyzed casein; Elastin + H2O -> Hydrolyzed elastin (slowly); Field bean protein + H2O -> Hydrolyzed field bean protein; Gelatin + H2O -> Hydrolyzed gelatin; Gluten + H2O -> Hydrolyzed gluten; substrate specificity with proteins, amino acid esters, fatty acid esters and amino acid 4-nitroanilides; Serum albumin + H2O -> Hydrolyzed serum albumin; Urea-denatured hemoglobin + H2O -> Hydrolyzed urea-denatured hemoglobin
pH optimum: 7-9 (small differences between the individual high-MW and low-MW substrates)
Temperature optimum: 60 °C (esterolysis); 75 °C (amino acid 4-nitroanilides); 90 °C (casein)
Thermal stability: 70 °C (quick inactivation above)

Behnke, U.; Schalinatus, E.; Ruttloff, H.; Hoehne, W.E.; Froemmel, C. Characterization of a protease from Thermoactinomyces vulgaris (thermitase). 1. Purification of thermitase (1978), Acta Biol. Med. Ger., 37, 1185-1192.
Organisms: Thermoactinomyces vulgaris
Source tissue: culture filtrate
Molecular weight: 11000 Da (Thermoactinomyces vulgaris, gel filtration)
Purification: autolytic processes may take place during purification

Revina, L.P.; Kostina, L.I.; Ganushkina, L.A.; Mikhailova, A.L.; Zalunin, I.A.; Chestukhina, G.G. Reconstruction of Bacillus thuringiensis ssp. israelensis Cry11a endotoxin from fragments corresponding to its N- and C-moieties restores its original biological activity (2004), Biochemistry (Moscow), 69, 181-187.
Organisms: Thermoactinomyces vulgaris
Substrates and products: Cry11A endotoxin + H2O -> ? (substrate from Bacillus thuringiensis ssp. israelensis, enzyme hydrolyzes the I28-A29 bond. At increasing concentration of enzyme, additionally lysis of M71-E72 bond)

Schmelzer, C.E.; Getie, M.; Neubert, R.H. Mass spectrometric characterization of human skin elastin peptides produced by proteolytic digestion with pepsin and thermitase (2005), J. Chromatogr. A, 1083, 120-126.
Organisms: Thermoactinomyces vulgaris
Substrates and products: human skin elastin + H2O -> ?
Application: analysis (use of enzyme for generation of peptides for mass spectrometric characterization)

Mekonnen, S.M.; Olufsen, M.; Smalas, A.O.; Brandsdal, B.O. Predicting proteinase specificities from free energy calculations (2006), J. Mol. Graph. Model., 25, 176-185.
Organisms: synthetic construct
Substrates and products: thermitase is characterized by a free cysteine residue near the active site. The enzyme has a preference for large uncharged residues in S1 and S4 (secondary binding pocket). S1S4 binding sites are rather flat, which may explain broad specificity of the enzyme
Inhibitors (-): Eglin c

Fazelinia, H.; Cirino, P.C.; Maranas, C.D. OptGraft: A computational procedure for transferring a binding site onto an existing protein scaffold (2009), Protein Sci., 18, 180-195.
Organisms: Thermoactinomyces vulgaris
Protein: P04072
Variants: computational procedure OptGraft for placing a novel binding pocket onto a protein structure so as its geometry is minimally perturbed. Transfer of a calcium-binding pocket from thermitase protein, PDB entry 1thm, into the first domain of rat CD2 protein, PDB entry 1hng results in new proteins that all exhibit high affinities for terbium and can selectively bind calcium over magnesium
Application: biotechnology (computational procedure OptGraft for placing a novel binding pocket onto a protein structure so as its geometry is minimally perturbed. Transfer of a calcium-binding pocket from thermitase protein, PDB entry 1thm, into the first domain of rat CD2 protein, PDB entry 1hng results in new proteins that all exhibit high affinities for terbium and can selectively bind calcium over magnesium)

Toplak, A.; Wu, B.; Fusetti, F.; Quaedflieg, P.J.; Janssen, D.B. Proteolysin, a novel highly thermostable and cosolvent-compatible protease from the thermophilic bacterium Coprothermobacter proteolyticus (2013), Appl. Environ. Microbiol., 79, 5625-5632.
Organisms: Coprothermobacter proteolyticus
Protein: aprE (B5Y6G0) (gene aprE)
Substrates and products: azocasein + H2O -> ? (proteinolytic activity); proteolytic activities of cell extracts and purified enzyme samples are monitored on 5% skim milk-LB agar plates or by azocasein assey; N-succinyl-Ala-Ala-Pro-Phe-4-nitroanilide + H2O -> N-succinyl-Ala-Ala-Pro-Phe + 4-nitroaniline (amidolytic activity); oxidized insulin B chain + H2O -> ? (peptidolytic activity, primary cleavage site of proteolysin is located between Ala14 and Leu15. Prolonged incubation of 24 h reveals additional cleavage sites after Phe1, Asn3, Gln4, Leu17, Cys19, Phe24, Phe25, Tyr25, and Lys29, which shows that proteolysin has a relaxed cleavage site specificity)
Metals and ions: Ca2+ (required, two calcium sites (Ca1 and Ca2) are present in thermitase are likely to be present in proteolysin as well); bivalent metal cations increase the activity of proteolysin
Activators (+): cetyltrimethylammonium bromide (CTAB, 5% v/v, activates to 178% activity); DTT
Inhibitors (-): EDTA (87% inhibition at 10 mM); guanidinium hydrochloride (6 M guanidinium hydrochloride gives a 40% reduction of activity after 1 h of incubation at 40°C); H2O2 (15% v/v, 90% inhibition); the enzyme shows good activity and stability in the presence of organic solvents, detergents, and dithiothreitol, and it remains active in 6 M guanidinium hydrochloride; PMSF (completely abolishes the activity of proteolysin)
KM: 0.33 mM for N-succinyl-Ala-Ala-Pro-Phe-4-nitroanilide (pH 7.5, 40°C, recombinant mutant C182A/C201A); 0.41 mM for N-succinyl-Ala-Ala-Pro-Phe-4-nitroanilide (pH 7.5, 40°C, recombinant wild-type enzyme); 0.57 mM for N-succinyl-Ala-Ala-Pro-Phe-4-nitroanilide (pH 7.5, 70°C, recombinant wild-type enzyme); 0.66 mM for N-succinyl-Ala-Ala-Pro-Phe-4-nitroanilide (pH 7.5, 70°C, recombinant mutant C182A/C201A); 1.58 mM for N-succinyl-Ala-Ala-Pro-Phe-4-nitroanilide (pH 7.5, 40°C, recombinant wild-type enzyme, in presence of DTT); 1.96 mM for N-succinyl-Ala-Ala-Pro-Phe-4-nitroanilide (pH 7.5, 40°C, recombinant mutant C182A/C201A, in presence of DTT)
kcat: 25 s-1 for N-succinyl-Ala-Ala-Pro-Phe-4-nitroanilide (pH 7.5, 40°C, recombinant wild-type enzyme); 37 s-1 for N-succinyl-Ala-Ala-Pro-Phe-4-nitroanilide (pH 7.5, 40°C, recombinant wild-type enzyme, in presence of DTT); 110 s-1 for N-succinyl-Ala-Ala-Pro-Phe-4-nitroanilide (pH 7.5, 70°C, recombinant wild-type enzyme); 111 s-1 for N-succinyl-Ala-Ala-Pro-Phe-4-nitroanilide (pH 7.5, 40°C, recombinant mutant C182A/C201A); 124 s-1 for N-succinyl-Ala-Ala-Pro-Phe-4-nitroanilide (pH 7.5, 40°C, recombinant mutant C182A/C201A, in presence of DTT); 248 s-1 for N-succinyl-Ala-Ala-Pro-Phe-4-nitroanilide (pH 7.5, 70°C, recombinant mutant C182A/C201A)
kcat/KM: 62 mM-1 s-1 for N-succinyl-Ala-Ala-Pro-Phe-4-nitroanilide (pH 7.5, 40°C, recombinant wild-type enzyme); 65 mM-1 s-1 for N-succinyl-Ala-Ala-Pro-Phe-4-nitroanilide (pH 7.5, 70°C, recombinant wild-type enzyme); 69 mM-1 s-1 for N-succinyl-Ala-Ala-Pro-Phe-4-nitroanilide (pH 7.5, 40°C, recombinant wild-type enzyme, in presence of DTT); 126 mM-1 s-1 for N-succinyl-Ala-Ala-Pro-Phe-4-nitroanilide (pH 7.5, 40°C, recombinant mutant C182A/C201A, in presence of DTT); 189 mM-1 s-1 for N-succinyl-Ala-Ala-Pro-Phe-4-nitroanilide (pH 7.5, 70°C, recombinant mutant C182A/C201A); 335 mM-1 s-1 for N-succinyl-Ala-Ala-Pro-Phe-4-nitroanilide (pH 7.5, 40°C, recombinant mutant C182A/C201A)
Function: evolution (proteolysin is a serine protease of the thermitase subgroup of subtilases, phylogenetic tree); structure homology modelling, overview
Localisation: extracellular
Post-translational modification: recombinant proteolysin processing and maturation requies a heat treatment step. The processing can be performed at 70°C for 12 h or at 80°C for 3 h
Variants: C182A/C201A (site-directed mutagenesis, elimination of the disulfide bond, the mutant shows increased activity but reduced thermostability compared to the wild-type enzyme)
pH optimum: 8
pH range: 7-9 (activity range)
Temperature optimum: 40-70 °C (substrate N-succinyl-Ala-Ala-Pro-Phe-4-nitroanilide); 85 °C (substrate azocasein)
Temperature range: 20-80 °C (activity range, recombinant enzyme)
Thermal stability: 70 °C (purified recombinant enzyme, substrate N-succinyl-Ala-Ala-Pro-Phe-4-nitroanilide, 20 h, 35% activity remaining); 80-100 °C (thermostability profiles of the purified recombinant enzyme with different substrates, overview)
Cloning: gene aprE, DNA and amino acid sequence determination and analysis, phylogenetic tree, recombinant expression of wild-type and mutant N-terminally maltose-binding protein-tagged and C-terminally His6-tagged enzymes in Escherichia coli strain C43(DE3)
Purification: recombinant wild-type and mutant N-terminally maltose-binding protein-tagged and C-terminally His6-tagged enzymes from Escherichia coli strain C43(DE3) to near homogeneity from crude cell lysate by heat treatment at 80°C for 3 h, and ultrafiltration
Names used: PrlA; proteolysin

Hanphakphoom, S.; Maneewong, N.; Sukkhum, S.; Tokuyama, S.; Kitpreechavanich, V. Characterization of poly(L-lactide)-degrading enzyme produced by thermophilic filamentous bacteria Laceyella sacchari LP175 (2014), J. Gen. Appl. Microbiol., 60, 13-22.
Organisms: Laceyella sacchari, Laceyella sacchari LP175
Protein: isolated from forest soil in Thailand [Laceyella sacchari, Laceyella sacchari LP175]
Natural substrates and products: the enzyme degrades poly(L-lactide) and is a serine protease [Laceyella sacchari, Laceyella sacchari LP175]
Substrates and products: casein + H2O -> ? (strong activity) [Laceyella sacchari, Laceyella sacchari LP175]; Gelatin + H2O -> ? (strong activity) [Laceyella sacchari, Laceyella sacchari LP175]; substrate specificity, overview [Laceyella sacchari, Laceyella sacchari LP175]; N-succinyl-L-Ala-L-Ala-L-Ala 4-nitroanilide + H2O -> ? (weak activity) [Laceyella sacchari, Laceyella sacchari LP175]
Metals and ions: Co2+ (activates to 119% at 1 mM) [Laceyella sacchari]
Inhibitors (-): 1,10-phenanthroline (at 5 mM) [Laceyella sacchari]; 2-mercaptoethanol (slight inhibition) [Laceyella sacchari]; Ca2+ (18% inhibition at 1 mM, 85% inhibition at 4 mM) [Laceyella sacchari]; CTAB [Laceyella sacchari]; Cu2+ (8% inhibition at 1 mM, 99% inhibition at 4 mM) [Laceyella sacchari]; DTT (slight inhibition at 1-10 mM) [Laceyella sacchari]; EDTA (strong inhibition at 1 mM) [Laceyella sacchari]; EGTA (strong inhibition at 1 mM) [Laceyella sacchari]; Fe2+ (54% inhibition at 1 mM, 80% inhibition at 4 mM) [Laceyella sacchari]; K+ (36% inhibition at 1 mM, 53% inhibition at 4 mM) [Laceyella sacchari]; Mg2+ (54% inhibition at 1 mM, 89% inhibition at 4 mM) [Laceyella sacchari]; inhibition by metal ions is blocked by EDTA [Laceyella sacchari]; Na+ (35% inhibition at 1 mM, 54% inhibition at 4 mM) [Laceyella sacchari]; Plysurf A210G (strong inhibition) [Laceyella sacchari]; PMSF (strong inhibition at 1 mM) [Laceyella sacchari]; SDS (strong inhibition) [Laceyella sacchari]; Triton X-100 [Laceyella sacchari]; Tween 20 (strong inhibition) [Laceyella sacchari]; Tween 80 (strong inhibition) [Laceyella sacchari]; Urea (slight inhibition) [Laceyella sacchari]; Zn2+ (65% inhibition at 1 mM, 81% inhibition at 4 mM) [Laceyella sacchari]
Specific activity: 262 µmol/min/mg (purified native enzyme, substrate gelatin, pH 9.0, 60°C) [Laceyella sacchari]; 328 µmol/min/mg (purified native enzyme, substrate N-succinyl-L-Ala-L-Ala-L-Ala 4-nitroanilide, pH 9.0, 60°C) [Laceyella sacchari]; 340 µmol/min/mg (purified native enzyme, substrate casein, pH 9.0, 60°C) [Laceyella sacchari]
Localisation: extracellular [Laceyella sacchari]
Subunits: monomer (1 * 28000, SDS-PAGE) [Laceyella sacchari]
Molecular weight: 28000 Da (gel filtration) [Laceyella sacchari]
pH optimum: 9 [Laceyella sacchari]
Temperature optimum: 60 °C [Laceyella sacchari]
pH stability: 8.5-10.5 (purified native enzyme, stable at) [Laceyella sacchari]
Thermal stability: 50 °C (purified native enzyme, stable up to) [Laceyella sacchari]
Cloning: DNA and amino acid sequence determination and analysis, phylogenetic tree [Laceyella sacchari]
Purification: native enzyme 15.3fold to homogeneity from culture supernatant by dialysis, cation exchange chromatography, and again dialysis [Laceyella sacchari]
Names used: PLLA-degrading enzyme [Laceyella sacchari]; thermostable serine protease [Laceyella sacchari]

Joergensen, C.M.; Madsen, S.M.; Vrang, A.; Hansen, O.C.; Johnsen, M.G. Recombinant expression of Laceyella sacchari thermitase in Lactococcus lactis (2013), Protein Expr. Purif., 92, 148-155.
Organisms: Laceyella sacchari, Laceyella sacchari DSM 43353
Substrates and products: azocasein + H2O -> ? [Laceyella sacchari, Laceyella sacchari DSM 43353]; a thermostable endo-protease with the ability to convert various food relevant substrates into low-molecular weight peptides, endo-catalytic activity [Laceyella sacchari, Laceyella sacchari DSM 43353]; N-succinyl-Ala-Ala-Pro-Phe-4-nitroanilide + H2O -> N-succinyl-Ala-Ala-Pro-Phe + 4-nitroaniline [Laceyella sacchari, Laceyella sacchari DSM 43353]
Metals and ions: Ca2+ (required) [Laceyella sacchari]
Specific activity: 1483 µmol/min/mg (purified recombinant enzyme, pH 8.0, 60°C) [Laceyella sacchari]
Molecular weight: 8500 Da (recombinant enzyme, gel filtration, thermitase interactions with the column matrix can delay elution of the protein and lead to underestimation of the molecular size) [Laceyella sacchari]
pH optimum: 10 [Laceyella sacchari]
pH range: 6-11 (activity range, recombinant enzyme) [Laceyella sacchari]
Temperature optimum: 60 °C (assay at) [Laceyella sacchari]
Temperature range: 50-80 °C (activity range, recombinant enzyme) [Laceyella sacchari]
pH stability: 6-11 (purified recombinant enzyme, 50°C, 5 h, over 60% activity) [Laceyella sacchari]
Thermal stability: 50 °C (recombinant enzyme, stable up to) [Laceyella sacchari]
Cloning: recombinant expression in Lactococcus lactis strain P170 from vector pAMJ2008 and in strain MG1363, secretion of stable thermitase in an auto-induced fermentation setup at 30°C. The enzyme accumulates in the culture supernatant during batch fermentations and is easily activated at 50°C or by prolonged dialysis [Laceyella sacchari]
Purification: recombinant enzyme from culture supernatant by dialysis and hydrophobic interaction chromatography [Laceyella sacchari]

Thakrar, F.J.; Singh, S.P. Catalytic, thermodynamic and structural properties of an immobilized and highly thermostable alkaline protease from a haloalkaliphilic actinobacteria, Nocardiopsis alba TATA-5 (2019), Biores. Technol., 278, 150-158 .
Organisms: Nocardiopsis alba, Nocardiopsis alba TATA-5
Substrates and products: casein + H2O -> ? [Nocardiopsis alba, Nocardiopsis alba TATA-5]
KM: Lineweaver-Burk plots of the free and immobilized protease provide Km (Michaelis constant) of 0.01 mg/ml with casein, which is lower than that of the immobilized protease on chitosan (0.015 mg/ml), DEAE Sephadex A50 (0.012 mg/ml), silica gel 100-200 (0.014 mg/ml), polyacrylamide (0.011 mg/ml) and nitrocellulose membrane (0.011 mg/ml) [Nocardiopsis alba]
Function: the enzyme is a highly thermostable alkaline serine protease [Nocardiopsis alba]
Variants: yes (purifed enzyme is immobilized on different carriers (chitin, chitosan, alumina, ceramic, PVC, silica gel, and polystyrene), method evaluation, overview. Enzyme entrapment in polyacrylamide, calcium alginate, and alginate and glutaraldehyde activated chitosan. Best immobilization yield and recovery activity is obtained on silica gels. Immobilization of the alkaline protease from Nocardiopsis alba Tata-5 by ionic binding) [Nocardiopsis alba]
pH optimum: 8 (immobilized enzyme on chitosan, amberlite IR 120, DEAE Sephadex A50, alginate and glutaraldehyde activated chitosan) [Nocardiopsis alba]; 9 (immobilized enzyme on silica gel 100-200, polyacrylamide, and nitrocellulose membrane) [Nocardiopsis alba]; 10 (free enzyme) [Nocardiopsis alba]
Temperature optimum: 60 °C (free enzyme) [Nocardiopsis alba]; 70 °C (immobilized enzyme on chitosan, silica gel 100-200, alginate and glutaraldehyde activated chitosan and nitrocellulose membrane) [Nocardiopsis alba]; 80 °C (immobilized enzyme on amberlite IR 120, DEAE Sephadex A50, and polyacrylamide) [Nocardiopsis alba]
Purification: native enzyme from Nocardia alba strain TATA-5 by ammonium sulfate fractionation and anion exchange chromatography [Nocardiopsis alba]
Names used: Alkaline protease [Nocardiopsis alba]